Relations of Homo sapiens GRIK4 in Comparative Toxicogenomics Database, through Pathway Commons
Gene-to-gene relations here were derived automatically, often by joining two papers through a shared chemical. They need not mean that one gene acts on the other.

GRIK4 is affected by (+)-catechin [PMID 24763279]; 3,3',5-triiodo-L-thyronine [PMID 23397585]; 3-methylcholanthrene [PMID 20348232]; Aflatoxin B2 alpha [PMID 30157460]; Arsenic Trioxide [PMID 20458559]; N(alpha)-methyl-L-tryptophan [PMID 31054353]; Nor-9-carboxy-delta9-THC [PMID 30521419]; O-methyleugenol [PMID 32234424]; aflatoxin B1 [PMID 30157460, 32234424]; aflatoxin M1 [PMID 30928695]; benzo[a]pyrene [PMID 22228805, 27901495, 30157460, 32234424]; benzo[e]pyrene [PMID 30157460]; bisphenol A [PMID 31601247]; fulvestrant [PMID 31601247]; lead(0) [PMID 24519525, 28903495]; methapyrilene [PMID 30157460]; valproic acid [PMID 29154799].
GRIK4 is in a complex with AHR.